galactose-1-phosphate
Homo sapiens, Comparative Toxicogenomics Database, MeSH C029973

Interactions in context:
- [Enzyme Inhibitors binds to and results in decreased activity of GALK1 protein] which results in decreased abundance of galactose-1-phosphate (PMID 20696150)
- [GALK1 protein results in increased metabolism of Galactose] which results in increased abundance of galactose-1-phosphate (PMID 20696150)

Effects on cell and tissue processes:
- [sodium arsenite affects carbohydrate metabolic process] which results in decreased abundance of galactose-1-phosphate, in Hep G2 Cells (PMID 38734222)
